N-acetylsphingosine
Homo sapiens, Comparative Toxicogenomics Database, MeSH C064769

N-acetylsphingosine results in decreased expression of mRNA:
- MIR15B, MIR20A, MIR25, MIR622, MIR93, MIRLET7B, MIRLET7D, MIRLET7E, MIRLET7I (PMID 20145152)
- BCL2 (PMID 24420784)
- MDM2 (PMID 18206046)

N-acetylsphingosine results in increased expression of mRNA:
- MIR629, MIR630, MIR663A (PMID 20145152)
- BAX, HRK (PMID 24420784)
- SOD2 (PMID 10428046)
- TP53 (PMID 9535218)

N-acetylsphingosine results in increased expression of protein:
- F3 (PMID 27556861)
- LGALS3 (PMID 21821001)
- SOD2 (PMID 10428046)
- TP53 (PMID 9535218)
- TXNIP (PMID 18270325)

N-acetylsphingosine results in decreased phosphorylation of protein:
- AKT1, GSK3A, GSK3B (PMID 21821001)
- BAD (PMID 24420784)

N-acetylsphingosine results in increased activity of protein:
- CASP3 (PMID 21259059)
- CFTR (PMID 15474513)
- DAPK1 (PMID 17087515)
- PARP1 (PMID 24420784)

N-acetylsphingosine results in increased degradation of protein:
- BCL2L1, MCL1 (PMID 21821001)
- PLCG1 (PMID 16215670)

N-acetylsphingosine results in decreased expression of protein:
- BCL2 (PMID 24420784)
- MDM2 (PMID 18206046)

N-acetylsphingosine results in decreased activity of protein:
- ODC1 (PMID 17521618)
- TXN (PMID 18270325)

N-acetylsphingosine results in increased expression of:
- ABCB1 (PMID 11573427)

N-acetylsphingosine results in decreased expression of protein modified form:
- GSK3B (PMID 24420784)

N-acetylsphingosine affects the activity of protein:
- RELA (PMID 12853972)

Interactions in context:
- BCL2 protein inhibits the reaction [N-acetylsphingosine results in decreased phosphorylation of and results in decreased activity of AKT1 protein] (PMID 16215670)
- N-acetylsphingosine inhibits the reaction [CAV1 protein results in increased phosphorylation of AKT1 protein] (PMID 12640124)
- N-acetylsphingosine results in decreased phosphorylation of and results in decreased activity of AKT1 protein (PMID 16215670)
- N-(oxo-5,6-dihydrophenanthridin-2-yl)-N,N-dimethylacetamide hydrochloride inhibits the reaction [N-acetylsphingosine results in decreased phosphorylation of BAD protein] (PMID 24420784)
- N-acetylsphingosine promotes the reaction [Acetaminophen results in increased expression of BAX protein] (PMID 33959992)
- BCL2 protein inhibits the reaction [N-acetylsphingosine results in increased cleavage of and results in increased activity of CASP3 protein] (PMID 16215670)
- BCL2 protein inhibits the reaction [N-acetylsphingosine results in increased degradation of PLCG1 protein] (PMID 16215670)
- N-(oxo-5,6-dihydrophenanthridin-2-yl)-N,N-dimethylacetamide hydrochloride inhibits the reaction [N-acetylsphingosine results in decreased expression of BCL2 mRNA] (PMID 24420784)
- N-(oxo-5,6-dihydrophenanthridin-2-yl)-N,N-dimethylacetamide hydrochloride inhibits the reaction [N-acetylsphingosine results in decreased expression of BCL2 protein] (PMID 24420784)
- sphingosine 1-phosphate inhibits the reaction [N-acetylsphingosine results in decreased expression of BCL2 mRNA] (PMID 24420784)
- sphingosine 1-phosphate inhibits the reaction [N-acetylsphingosine results in decreased expression of BCL2 protein] (PMID 24420784)
- LGALS3 inhibits the reaction [N-acetylsphingosine results in increased degradation of BCL2L1 protein] (PMID 21821001)
- N-acetylsphingosine promotes the reaction [Acetaminophen results in increased expression of CASP3 protein] (PMID 33959992)
- N-acetylsphingosine results in increased cleavage of and results in increased activity of CASP3 protein (PMID 16215670)
- N-acetylsphingosine inhibits the reaction [EGF protein results in increased abundance of Diglycerides] (PMID 11082532)
- N-acetylsphingosine promotes the reaction [IL1B protein results in increased expression of F3 protein] (PMID 27556861)
- N-acetylsphingosine promotes the reaction [Acetaminophen results in increased activity of GOT1 protein] (PMID 33959992)
- N-acetylsphingosine promotes the reaction [Acetaminophen results in increased activity of GPT protein] (PMID 33959992)
- N-acetylsphingosine promotes the reaction [Acetaminophen results in decreased activity of GPX3 protein] (PMID 33959992)
- GSK3B mutant form inhibits the reaction [N-acetylsphingosine results in increased expression of LGALS3 protein] (PMID 21821001)
- N-acetylsphingosine promotes the reaction [Acetaminophen results in decreased expression of and results in increased secretion of GSTA1 protein] (PMID 31385618)
- N-acetylsphingosine promotes the reaction [Acetaminophen results in decreased expression of GSTA1 mRNA] (PMID 31385618, 33959992)
- N-acetylsphingosine promotes the reaction [Acetaminophen results in decreased expression of GSTA1 protein] (PMID 33959992)
- N-acetylsphingosine promotes the reaction [Acetaminophen results in decreased expression of HNF1A mRNA] (PMID 31385618, 33959992)
- N-acetylsphingosine promotes the reaction [Acetaminophen results in decreased expression of HNF1A protein] (PMID 31385618, 33959992)
- N-(oxo-5,6-dihydrophenanthridin-2-yl)-N,N-dimethylacetamide hydrochloride inhibits the reaction [N-acetylsphingosine results in increased expression of HRK mRNA] (PMID 24420784)
- sphingosine 1-phosphate inhibits the reaction [N-acetylsphingosine results in increased expression of HRK mRNA] (PMID 24420784)
- N-acetylsphingosine promotes the reaction [Acetaminophen results in increased phosphorylation of JUN protein] (PMID 33959992)
- sphingosine 1-phosphate inhibits the reaction [N-acetylsphingosine results in decreased expression of KDR mRNA] (PMID 15741222)
- 4-benzyl-2-methyl-1,2,4-thiadiazolidine-3,5-dione inhibits the reaction [N-acetylsphingosine results in increased expression of LGALS3 protein] (PMID 21821001)
- LGALS3 inhibits the reaction [N-acetylsphingosine results in increased degradation of MCL1 protein] (PMID 21821001)
- LGALS3 results in decreased susceptibility to N-acetylsphingosine (PMID 21821001)
- N-acetylsphingosine affects the phosphorylation of and results in increased activity of MAP3K5 protein (PMID 18270325)
- TXNIP affects the reaction [N-acetylsphingosine affects the phosphorylation of and results in increased activity of MAP3K5 protein] (PMID 18270325)
- N-acetylsphingosine promotes the reaction [Acetaminophen results in increased phosphorylation of MAPK8 protein] (PMID 33959992)
- N-acetylsphingosine results in increased phosphorylation of and results in increased activity of MAPK9 protein (PMID 18270325)
- TXNIP affects the reaction [N-acetylsphingosine results in increased phosphorylation of and results in increased activity of MAPK9 protein] (PMID 18270325)
- MIR622 mRNA results in increased susceptibility to N-acetylsphingosine (PMID 20145152)
- MIR630 mRNA results in increased susceptibility to N-acetylsphingosine (PMID 20145152)
- sphingosine 1-phosphate inhibits the reaction [N-acetylsphingosine results in decreased expression of NRP1 mRNA] (PMID 15741222)
- sphingosine 1-phosphate inhibits the reaction [N-acetylsphingosine results in decreased expression of NRP2 mRNA] (PMID 15741222)
- PINK1 protein results in decreased susceptibility to N-acetylsphingosine (PMID 24792327)
- [N-acetylsphingosine results in increased abundance of Ceramides] which results in increased secretion of PLAT protein (PMID 11107162)
- [N-acetylsphingosine results in increased abundance of Ceramides] which results in decreased secretion of SERPINE1 protein (PMID 11107162)
- N-acetylsphingosine promotes the reaction [Acetaminophen results in decreased activity of SOD1 protein] (PMID 33959992)
- Acetylcysteine inhibits the reaction [N-acetylsphingosine results in increased expression of SOD2 mRNA] (PMID 9535218)
- Acetylcysteine inhibits the reaction [N-acetylsphingosine results in increased expression of SOD2 protein] (PMID 9535218)
- N-acetylsphingosine inhibits the reaction [Tretinoin results in increased activity of STS protein] (PMID 16178010)
- N-acetylsphingosine results in decreased phosphorylation of and affects the localization of TFE3 protein (PMID 29945972)
- Acetylcysteine inhibits the reaction [N-acetylsphingosine results in increased expression of TP53 mRNA] (PMID 9535218)
- Acetylcysteine inhibits the reaction [N-acetylsphingosine results in increased expression of TP53 protein] (PMID 9535218)
- TXNIP affects the reaction [N-acetylsphingosine results in decreased activity of TXN protein] (PMID 18270325)

Effects on cell and tissue processes:
- CD40LG protein inhibits the reaction [N-acetylsphingosine results in increased apoptotic process], in Breast, Cell Line, Tumor (PMID 16545138)
- CD40LG protein inhibits the reaction [N-acetylsphingosine results in increased apoptotic process], in Blood, Cell Line, Tumor (PMID 16545138)
- MAP3K5 affects the reaction [N-acetylsphingosine results in increased apoptotic process], in Jurkat Cells (PMID 18270325)
- MAPK9 affects the reaction [N-acetylsphingosine results in increased apoptotic process], in Jurkat Cells (PMID 18270325)
- N-acetylsphingosine results in increased apoptotic process, in K562 Cells (PMID 11573427)
- N-acetylsphingosine results in increased apoptotic process, in HL-60 Cells (PMID 9295281)
- N-acetylsphingosine results in increased apoptotic process, in Jurkat Cells (PMID 18270325)
- N-acetylsphingosine results in increased apoptotic process, in Aorta, Muscle, Smooth, Vascular, Cells, Cultured (PMID 18853254)
- N-acetylsphingosine results in increased apoptotic process, in Breast, Cell Line, Tumor (PMID 16545138)
- N-acetylsphingosine results in increased apoptotic process, in Blood, Cell Line, Tumor (PMID 16545138)
- N-acetylsphingosine results in increased apoptotic process, in Umbilical Cord, Endothelial Cells, Cells, Cultured (PMID 18206046)
- TXNIP affects the reaction [N-acetylsphingosine results in increased apoptotic process], in Jurkat Cells (PMID 18270325)
- N-acetylsphingosine results in increased autophagy, in Astrocytes, Cell Line, Tumor (PMID 20587533)
- N-acetylsphingosine results in increased cell death, in Breast, Cell Line, Tumor (PMID 11502879)
- CD40LG protein inhibits the reaction [N-acetylsphingosine results in decreased cell population proliferation], in Breast, Cell Line, Tumor (PMID 16545138)
- CD40LG protein inhibits the reaction [N-acetylsphingosine results in decreased cell population proliferation], in Blood, Cell Line, Tumor (PMID 16545138)
- N-acetylsphingosine results in decreased cell population proliferation, in Breast, Cell Line, Tumor (PMID 16545138)
- N-acetylsphingosine results in decreased cell population proliferation, in Blood, Cell Line, Tumor (PMID 16545138)
- N-acetylsphingosine results in decreased maintenance of protein location in mitochondrion, in Neural Stem Cells, Cell Line, Tumor (PMID 24420784)
- [N-acetylsphingosine results in decreased maintenance of protein location in mitochondrion] which affects the localization of AIFM1 protein, in Neural Stem Cells, Cell Line, Tumor (PMID 24420784)
- N-(oxo-5,6-dihydrophenanthridin-2-yl)-N,N-dimethylacetamide hydrochloride inhibits the reaction [N-acetylsphingosine results in decreased maintenance of protein location in mitochondrion], in Neural Stem Cells, Cell Line, Tumor (PMID 24420784)
- N-(oxo-5,6-dihydrophenanthridin-2-yl)-N,N-dimethylacetamide hydrochloride inhibits the reaction [[N-acetylsphingosine results in decreased maintenance of protein location in mitochondrion] which affects the localization of AIFM1 protein], in Neural Stem Cells, Cell Line, Tumor (PMID 24420784)
- Cyclosporine inhibits the reaction [N-acetylsphingosine results in increased negative regulation of cell population proliferation], in Neural Stem Cells, Cell Line, Tumor (PMID 24420784)
- Fingolimod Hydrochloride analog inhibits the reaction [sphingosine 1-phosphate inhibits the reaction [N-acetylsphingosine results in increased negative regulation of cell population proliferation]], in Neural Stem Cells, Cell Line, Tumor (PMID 24420784)
- N-acetylsphingosine results in increased negative regulation of cell population proliferation, in Neural Stem Cells, Cell Line, Tumor (PMID 24420784)
- N-(oxo-5,6-dihydrophenanthridin-2-yl)-N,N-dimethylacetamide hydrochloride inhibits the reaction [N-acetylsphingosine results in increased negative regulation of cell population proliferation], in Neural Stem Cells, Cell Line, Tumor (PMID 24420784)
- pifithrin inhibits the reaction [N-acetylsphingosine results in increased negative regulation of cell population proliferation], in Neural Stem Cells, Cell Line, Tumor (PMID 24420784)
- pyrazolanthrone inhibits the reaction [N-acetylsphingosine results in increased negative regulation of cell population proliferation], in Neural Stem Cells, Cell Line, Tumor (PMID 24420784)
- sphingosine 1-phosphate inhibits the reaction [N-acetylsphingosine results in increased negative regulation of cell population proliferation], in Neural Stem Cells, Cell Line, Tumor (PMID 24420784)
- U 0126 inhibits the reaction [N-acetylsphingosine results in increased negative regulation of cell population proliferation], in Neural Stem Cells, Cell Line, Tumor (PMID 24420784)
- VPC23019 inhibits the reaction [sphingosine 1-phosphate inhibits the reaction [N-acetylsphingosine results in increased negative regulation of cell population proliferation]], in Neural Stem Cells, Cell Line, Tumor (PMID 24420784)
- N-acetylsphingosine promotes the reaction [Acetaminophen results in increased negative regulation of glutathione peroxidase activity], in Hep G2 Cells (PMID 31385618)
- N-acetylsphingosine promotes the reaction [Acetaminophen results in increased negative regulation of superoxide dismutase activity], in Hep G2 Cells (PMID 31385618)
- Acetylcysteine inhibits the reaction [N-acetylsphingosine results in increased positive regulation of apoptotic process], in Macrophages, Cells, Cultured (PMID 9535218)
- [N-acetylsphingosine results in increased expression of SOD2 mRNA] which results in increased positive regulation of apoptotic process, in Macrophages, Muscle, Smooth, Vascular (PMID 9535218)
- [N-acetylsphingosine results in increased expression of SOD2 protein] which results in increased positive regulation of apoptotic process, in Macrophages, Muscle, Smooth, Vascular (PMID 9535218)
- [N-acetylsphingosine results in increased expression of TP53 mRNA] which results in increased positive regulation of apoptotic process, in Macrophages, Muscle, Smooth, Vascular (PMID 9535218)
- [N-acetylsphingosine results in increased expression of TP53 protein] which results in increased positive regulation of apoptotic process, in Macrophages, Muscle, Smooth, Vascular (PMID 9535218)
- N-acetylsphingosine results in increased positive regulation of apoptotic process, in Macrophages, Cells, Cultured (PMID 9535218)
- N-acetylsphingosine results in increased positive regulation of apoptotic process, in Neural Stem Cells, Cell Line, Tumor (PMID 24420784)
- N-(oxo-5,6-dihydrophenanthridin-2-yl)-N,N-dimethylacetamide hydrochloride inhibits the reaction [N-acetylsphingosine results in increased positive regulation of apoptotic process], in Neural Stem Cells, Cell Line, Tumor (PMID 24420784)
- sphingosine 1-phosphate inhibits the reaction [N-acetylsphingosine results in increased positive regulation of apoptotic process], in Neural Stem Cells, Cell Line, Tumor (PMID 24420784)
- N-acetylsphingosine results in increased positive regulation of NAD+ ADP-ribosyltransferase activity, in Neural Stem Cells, Cell Line, Tumor (PMID 24420784)
- [N-acetylsphingosine results in increased positive regulation of NAD+ ADP-ribosyltransferase activity] which results in increased abundance of Poly Adenosine Diphosphate Ribose, in Neural Stem Cells, Cell Line, Tumor (PMID 24420784)
- N-acetylsphingosine results in increased positive regulation of reactive oxygen species biosynthetic process, in Neural Stem Cells, Cell Line, Tumor (PMID 24420784)
- N-(oxo-5,6-dihydrophenanthridin-2-yl)-N,N-dimethylacetamide hydrochloride inhibits the reaction [N-acetylsphingosine results in increased positive regulation of reactive oxygen species biosynthetic process], in Neural Stem Cells, Cell Line, Tumor (PMID 24420784)
- sphingosine 1-phosphate inhibits the reaction [N-acetylsphingosine results in increased positive regulation of reactive oxygen species biosynthetic process], in Neural Stem Cells, Cell Line, Tumor (PMID 24420784)
- N-acetylsphingosine results in increased protein poly-ADP-ribosylation, in Neural Stem Cells, Cell Line, Tumor (PMID 24420784)
